Organism: Streptococcus gordonii (strain Challis / ATCC 35105 / BCRC 15272 / CH1 / DL1 / V288)

Sub-pathway: L-glutamate 5-semialdehyde from L-glutamate
Step 1 of 2: Glutamate 5-kinase, gene proB (SGO_1097), UniProt A8AX76, EC 2.7.2.11
  L-glutamate + ATP = L-glutamyl 5-phosphate + ADP [RHEA:14877]
  Location: Cytoplasm
  Function: Catalyzes the transfer of a phosphate group to glutamate to form L-glutamate 5-phosphate.
  Evidence for the pathway: by sequence model
Step 2 of 2: Gamma-glutamyl phosphate reductase, gene proA (SGO_1098), UniProt A8AX77, EC 1.2.1.41
  L-glutamate 5-semialdehyde + phosphate + NADP(+) = L-glutamyl 5-phosphate + NADPH + H(+) [RHEA:19541]
  Location: Cytoplasm
  Function: Catalyzes the NADPH-dependent reduction of L-glutamate 5-phosphate into L-glutamate 5-semialdehyde and phosphate. The product spontaneously undergoes cyclization to form 1-pyrroline-5-carboxylate.
  Evidence for the pathway: by sequence model

Pathway: L-proline biosynthesis (amino-acid biosynthesis) in Streptococcus gordonii (strain Challis / ATCC 35105 / BCRC 15272 / CH1 / DL1 / V288).
